Phosphatidylglycerophosphate (Saureus) (cpd16088) in ModelSEED biochemistry

BiGG pgp_SA

Formed in:
- Glycerol-3-phosphate + 0.02 CDPdiacylglycerol (Saureus) <=> CMP + H+ + 0.02 Phosphatidylglycerophosphate (Saureus) (rxn10875)
Consumed in:
- H2O + 0.02 Phosphatidylglycerophosphate (Saureus) <=> Phosphate + 0.02 Phosphatidylglycerol (Saureus) (rxn10874)